Organism: Homo sapiens

Regulation collected from pathway and interaction resources:
- E2F1 (Transcription factor E2F1) induces transcription of [this gene product] [TransmiR; PMID 19034270, 20404092]
- MYC (Myc proto-oncogene protein) represses transcription of [this gene product] [TransmiR; PMID 20878079, 23028803]
- AHR (Aryl hydrocarbon receptor) induces transcription of [this gene product] [TransmiR; PMID 24798859]
- ARNT (Aryl hydrocarbon receptor nuclear translocator) induces transcription of [this gene product] [TransmiR; PMID 24798859]
- ATF4 (Cyclic AMP-dependent transcription factor ATF-4) represses transcription of [this gene product] [TransmiR; PMID 22739985]
- E2F3 (Transcription factor E2F3) induces transcription of [this gene product] [TransmiR; PMID 20404092]
- JUN (Transcription factor Jun) induces transcription of [this gene product] [TransmiR; PMID 24292682]
- MAX (Protein max) induces transcription of [this gene product] [TransmiR; PMID 20080637]
- MYCN (N-myc proto-oncogene protein) induces transcription of [this gene product] [TransmiR; PMID 20080637]
- NFE2L2 (Nuclear factor erythroid 2-related factor 2) represses transcription of [this gene product] [TransmiR; PMID 22739985]
- TAFAZZIN (Tafazzin) induces transcription of [this gene product] [TransmiR; PMID 27797825]
- TEAD1 (Transcriptional enhancer factor TEF-1) induces transcription of [this gene product] [TransmiR; PMID 27797825]
- WWTR1 (WW domain-containing transcription regulator protein 1) induces transcription of [this gene product] [TransmiR; PMID 27797825]
- YAP1 (Transcriptional coactivator YAP1) induces transcription of [this gene product] [TransmiR; PMID 27797825]

Target: hsa-miR-106b-3p
Identifier: MIMAT0004672